Organism: Homo sapiens
Source: miRTarBase
Content: experimentally tested microRNA to target interactions; genes are those of the organism named

Weak evidence from HITS-CLIP, PMID 19536157 (1):
PIAS4

Weak evidence from HITS-CLIP, PMID 23313552 (4):
- WDR31 (WD repeat domain 31)
- SNRPD1 (small nuclear ribonucleoprotein D1 polypeptide)
- TMEM120B (transmembrane protein 120B)
- CGAS (cyclic GMP-AMP synthase)

Weak evidence from HITS-CLIP, PMID 23824327 (7):
NICN1 RESF1 ZNF451 HLCS HEXA TOX4 CDH7

Weak evidence from HITS-CLIP, PMID 27418678 (2):
- ZNF124 (zinc finger protein 124)
- CPSF2 (cleavage and polyadenylation specific factor 2)

Weak evidence from PAR-CLIP, PMID 20371350 (1):
STK11

Weak evidence from PAR-CLIP, PMID 21572407 (1):
- SRP54 (signal recognition particle 54)

Weak evidence from PAR-CLIP, PMID 23446348 (3):
- BAG5 (BAG cochaperone 5)
- NKAP (NFKB activating protein)
- SUGT1 (SGT1 assembly cochaperone of MIS12 kinetochore complex)

Weak evidence from PAR-CLIP, PMID 23592263 (17):
STC2 CASKIN1 CHST12 SDF4 MLLT1 MELTF TRPV2 DNAH17 VPS51 BRSK2 CPLX1 H2AX RTN4R DHX40 RAB11B SSTR1 BBC3

Weak evidence from PAR-CLIP, PMID 26701625 (6):
- KDM6B (lysine demethylase 6B)
- MAFK (MAF bZIP transcription factor K)
- NUMA1 (nuclear mitotic apparatus protein 1)
- SKI (SKI proto-oncogene)
- TMUB1 (transmembrane and ubiquitin like domain containing 1)
- ZBTB22 (zinc finger and BTB domain containing 22)

Weak evidence from PAR-CLIP, PMID 27292025 (14):
- ZNF107 (zinc finger protein 107)
- CFAP97D1 (CFAP97 domain containing 1)
- PDE7A (phosphodiesterase 7A)
- S1PR2 (sphingosine-1-phosphate receptor 2)
- REEP3 (receptor accessory protein 3)
- TNFRSF13C (TNF receptor superfamily member 13C)
- TNFSF15 (TNF superfamily member 15)
- TXNDC16 (thioredoxin domain containing 16)
- ZNF324B (zinc finger protein 324B)
- ZBTB3 (zinc finger and BTB domain containing 3)
- TCF23 (transcription factor 23)
- CNBP (CCHC-type zinc finger nucleic acid binding protein)
- YIF1B (Yip1 interacting factor homolog B, membrane trafficking protein)
- ZNF878 (zinc finger protein 878)

microRNA: hsa-miR-4767
